Reaction: L-Tryptophan + O2 <-> Unknown + H2O2 (SABIO-RK)
MetaNetX Reaction: MNXR133664

Rattus norvegicus: (S)-2-hydroxy-acid oxidase (EC 1.1.3.15), Hao2 (Q07523). Source: Rat kidney L-2-hydroxyacid oxidase. Structural and mechanistic comparison with flavocytochrome b2 from baker's yeast (PMID 3061453).
  - O2 + L-Tryptophan => H2O2 + Unknown; tissue kidney; pH 7.5, 30 °C; Vmax 1.333e-05 ± 5e-06 katal g^-1, Km(L-Tryptophan) 0.035 ± 0.01 M